Enzyme: 3-(imidazol-5-yl)lactate dehydrogenase
EC 1.1.1.111
Class: Oxidoreductases > Acting on the CH-OH group of donors > With NAD+ or NADP+ as acceptor
Systematic name: (S)-3-(imidazol-5-yl)lactate:NAD(P)+ oxidoreductase
Also called: imidazol-5-yl lactate dehydrogenase

Reaction
(S)-3-(imidazol-5-yl)lactate + NAD(P)+ = 3-(imidazol-5-yl)pyruvate + NAD(P)H + H+

Reactions in KEGG
(S)-3-(Imidazol-5-yl)lactate + NAD+ <=> Imidazol-5-yl-pyruvate + NADH + H+ (R04185)
(S)-3-(Imidazol-5-yl)lactate + NADP+ <=> Imidazol-5-yl-pyruvate + NADPH + H+ (R04186)

Substrates
(S)-3-(imidazol-5-yl)lactate; NAD+; NADP+

Products
3-(imidazol-5-yl)pyruvate; NADH; NADPH; H+

History
EC 1.1.1.111 created 1972

References
Coote JG and Hassall H. The role of imidazol-5-yl-lactate-nicotinamide-adenine dinucleotide phosphate oxidoreductase and histidine-2-oxoglutarate aminotransferase in the degradation of imidazol-5-yl-lactate by Pseudomonas acidovorans. Biochem J 111:237-9 (1969) PMID:4303364
Cortese R et al. [Identification and purification of an alpha-ketoacid aromatic reductase of Escherichia coli B] C R Seances Soc Biol Fil 162:390-5 (1968) PMID:4237631
